RHEA:22768: 3-ketovalidoxylamine C-N-lyase

Enzyme classification: EC 4.3.3.1, 3-ketovalidoxylamine C-N-lyase
Equation: 4-nitrophenyl-3-ketovalidamine = 5D-(5/6)-5-C-(hydroxymethyl)-2,6-dihydroxycyclohex-2-en-1-one + 4-nitroaniline
Left side:
- 4-nitrophenyl-3-ketovalidamine [N-(4-nitrophenyl)-3-oxovalidamine]: CHEBI:15984; formula C13H16N2O6, charge 0; SMILES O=C1[C@@H](O)[C@@H](Nc2ccc([N+](=O)[O-])cc2)C[C@H](CO)[C@H]1O
Right side:
- 5D-(5/6)-5-C-(hydroxymethyl)-2,6-dihydroxycyclohex-2-en-1-one [5D-(5/6)-2,6-dihydroxy-5-(hydroxymethyl)cyclohex-2-en-1-one]: CHEBI:16694; formula C7H10O4, charge 0; SMILES O=C1C(O)=CC[C@@H](CO)[C@@H]1O
- 4-nitroaniline: CHEBI:17064; formula C6H6N2O2, charge 0; SMILES Nc1ccc([N+](=O)[O-])cc1
Reaction SMILES (left to right): O=C1[C@@H](O)[C@@H](NC2=CC=C([N+](=O)[O-])C=C2)C[C@H](CO)[C@H]1O>>O=C1C(O)=CC[C@@H](CO)[C@@H]1O.NC1=CC=C([N+](=O)[O-])C=C1
Status: approved, chemically balanced.
Gene Ontology function: GO:0047566 3-ketovalidoxylamine C-N-lyase activity
Cross-references: MetaCyc 3-KETOVALIDOXYLAMINE-C-N-LYASE-RXN; KEGG R04367

Literature: PMID:6548220, PMID:4093450
